Relations of Homo sapiens SLC35G2 in Comparative Toxicogenomics Database, through Pathway Commons
This database curates links between chemicals and genes. Its gene-to-gene pairs are inferred by rule, often only because both genes are linked to the same chemical, so the cited papers may not show a direct effect.

SLC35G2 has its expression controlled by NOG [PMID 27188386].
SLC35G2 is affected by 2,3,7,8-tetrachlorodibenzodioxine [PMID 26238291, 32109520]; 2-methylcholine [PMID 21179406]; Copper [PMID 20971185]; FR900359 [PMID 37730182]; N(alpha)-methyl-L-tryptophan [PMID 31054353]; Resveratrol [PMID 23557933]; aflatoxin B1 [PMID 21641981, 27153756]; all-trans-retinoic acid [PMID 33167477]; aristolochic acid A [PMID 33212167]; benzo[a]pyrene [PMID 20064835, 20106945, 21632981, 22316170, 26238291, 27901495]; benzo[a]pyrene diol epoxide I [PMID 19150397]; caffeine [PMID 35688186]; carbamazepine [PMID 25979313]; copper(II) sulfate [PMID 19549813]; coumarin [PMID 35688186]; cyclosporin A [PMID 20106945, 25562108]; cylindrospermopsin [PMID 24921660]; dorsomorphin [PMID 27188386]; entinostat [PMID 26272509, 27188386]; hydrogen peroxide [PMID 20044591]; lead(0) [PMID 28903495]; leflunomide [PMID 28988120]; mercury dibromide [PMID 26272509, 27188386]; methylmercury chloride [PMID 28001369]; p-chloromercuribenzoic acid [PMID 26272509, 27188386].
SLC35G2 is affected by panobinostat [PMID 27188386]; phenylmercury acetate [PMID 26272509, 27188386]; quercetin [PMID 21632981]; silicon dioxide [PMID 25895662]; sodium arsenite [PMID 21281968]; sulforaphane [PMID 31838189]; tert-butyl hydroperoxide [PMID 15336504]; thapsigargin [PMID 29453283]; trichostatin A [PMID 24935251]; valproic acid [PMID 23179753, 24383497, 24935251, 25979313, 26272509, 27188386 and 2 more].